# MYB (MYB proto-oncogene, transcription factor)

Organism: Homo sapiens
Source: OmniPath curated transcription factor targets

Targets, with the resources that list them (40):
- ERBB2 (erb-b2 receptor tyrosine kinase 2): CollecTRI, DoRothEA, ExTRI, RegNetwork, TRED, TRRUST; PMID 2577338, 7721862
- TK1 (thymidine kinase 1): CollecTRI, DoRothEA, RegNetwork, TRED, TRRUST; PMID 1944282
- CDO1 (cysteine dioxygenase type 1): CollecTRI, DoRothEA, TRRUST; PMID 18033314
- MAT2A (methionine adenosyltransferase 2A): CollecTRI, DoRothEA, ExTRI, GEREDB, NTNU.Curated, RegNetwork, TRED, TRRUST; PMID 11115410, 11427482, 21406062
- CCNB1 (cyclin B1): CollecTRI, DoRothEA, ExTRI, HTRI, HTRIdb, NTNU.Curated; PMID 17242210
- LCK (LCK proto-oncogene, Src family tyrosine kinase): CollecTRI, DoRothEA, ExTRI, GEREDB, RegNetwork, TRED, TRRUST; PMID 7970721
- NR3C1 (nuclear receptor subfamily 3 group C member 1): CollecTRI, DoRothEA, DoRothEA-A, ExTRI, HTRI, HTRIdb, NTNU.Curated, TRRUST; PMID 15044598, 16263717, 22516378
- COL1A2 (collagen type I alpha 2 chain): CollecTRI, DoRothEA, ExTRI, TRRUST; PMID 12424255, 2536148, 9989795
- CTSG (cathepsin G): ARACNe-GTEx, CollecTRI, DoRothEA, DoRothEA-A, ExTRI, ORegAnno, TRRUST; PMID 16019164
- CSF3R (colony stimulating factor 3 receptor): CollecTRI, DoRothEA, TRRUST; PMID 7964503
- LMO2 (LIM domain only 2): CollecTRI, DoRothEA, DoRothEA-A, ExTRI, HTRI, HTRIdb, TRRUST; PMID 20686118
- NMU (neuromedin U): CollecTRI, DoRothEA, RegNetwork, TRED, TRRUST; PMID 15187020
- SP3 (Sp3 transcription factor): CollecTRI, DoRothEA, ExTRI, TFactS, TRRUST; PMID 16024108, 18342022
- HRH1 (histamine receptor H1): CollecTRI, DoRothEA, ExTRI, TRRUST; PMID 24535227
- ANPEP (alanyl aminopeptidase, membrane): CollecTRI, DoRothEA, ExTRI, GEREDB, JASPAR, RegNetwork, TRED, TRRUST; PMID 10477683, 7721782, 9419419, 9566892, 9786929
- CD4 (CD4 molecule): CollecTRI, DoRothEA, ExTRI, HOCOMOCO, JASPAR, NTNU.Curated, RegNetwork, TRED, TRRUST; PMID 11287612, 1347906, 8398978
- CLEC4G (C-type lectin domain family 4 member G): CollecTRI, DoRothEA, TRRUST; PMID 19111020
- GSTM1 (glutathione S-transferase mu 1): CollecTRI, DoRothEA, DoRothEA-A, RegNetwork, SIGNOR, TRED, TRRUST; PMID 14576818
- CEBPA (CCAAT enhancer binding protein alpha): CollecTRI, DoRothEA, RegNetwork, TRED, TRRUST; PMID 10706719
- MYC (MYC proto-oncogene, bHLH transcription factor): CollecTRI, DoRothEA, ExTRI, FANTOM4, IntAct, RegNetwork, TRED, TRRUST; PMID 11259163, 1588953, 1594249, 16088151, 1679531, 18408764, 19609274, 2233716 and 3 more
- MZF1 (myeloid zinc finger 1): CollecTRI, DoRothEA, TRRUST; PMID 7565760
- KLF1 (KLF transcription factor 1): CollecTRI, DoRothEA, DoRothEA-A, ExTRI, HTRI, HTRIdb, TRRUST; PMID 20686118
- CCNA1 (cyclin A1): CollecTRI, DoRothEA, DoRothEA-A, ExTRI, HTRI, HTRIdb, RegNetwork, TRED, TRRUST; PMID 10590070
- WAS (WASP actin nucleation promoting factor): CollecTRI, DoRothEA, RegNetwork, TRED, TRRUST; PMID 10066431
- PDCD4 (programmed cell death 4): ARACNe-GTEx, CollecTRI, DoRothEA, ExTRI, GEREDB, HOCOMOCO, JASPAR, TRRUST; PMID 11313950, 11470166, 12082539, 23606399
- IL7 (interleukin 7): CollecTRI, DoRothEA, TRRUST; PMID 11675351
- COL1A1 (collagen type I alpha 1 chain): CollecTRI, DoRothEA, RegNetwork, TRED, TRRUST; PMID 9989795
- SIM2 (SIM bHLH transcription factor 2): CollecTRI, DoRothEA, GEREDB, RegNetwork, TRED, TRRUST; PMID 11404025
- CXCL12 (C-X-C motif chemokine ligand 12): CollecTRI, CytReg, DoRothEA, ExTRI, HTRI, HTRIdb; PMID 20043041
- SPP1 (secreted phosphoprotein 1): CollecTRI, DoRothEA, ExTRI, HTRI, HTRIdb; PMID 18459127, 21190594
- IL15 (interleukin 15): CollecTRI, DoRothEA, TRRUST; PMID 11675351
- RAG2 (recombination activating 2): CollecTRI, DoRothEA, ExTRI, GOA, NTNU.Curated, Pavlidis2021, RegNetwork, TRED, TRRUST; PMID 11094072, 11781241, 12044781, 12244173
- WT1 (WT1 transcription factor): CollecTRI, DoRothEA, ExTRI, GEREDB, JASPAR, RegNetwork, TRED, TRRUST; PMID 15752709, 18064385
- MYB (MYB proto-oncogene, transcription factor): CollecTRI, DoRothEA, ExTRI, FANTOM4, HTRI, HTRIdb, NTNU.Curated, ReMap, RegNetwork, TRED, TRRUST; PMID 10815807, 11080802, 1511186, 1944282, 7655015
- GATA3 (GATA binding protein 3): CollecTRI, DoRothEA, GOA, TRRUST; PMID 20484083
- ELANE (elastase, neutrophil expressed): CollecTRI, DoRothEA, ExTRI, GEREDB, GOA, NTNU.Curated, RegNetwork, TRED, TRRUST; PMID 10233885, 14732495, 16247445, 8756629, 9192779
- DHRS2 (dehydrogenase/reductase 2): CollecTRI, DoRothEA, ExTRI, NTNU.Curated, RegNetwork, TRED, TRRUST; PMID 15105423, 20547751
- ICAM1 (intercellular adhesion molecule 1): CollecTRI, DoRothEA, TRRUST; PMID 21953443
- BCL2 (BCL2 apoptosis regulator): CollecTRI, DoRothEA, ExTRI, NTNU.Curated, RegNetwork, TRED, TRRUST; PMID 10692454, 11675351, 12384144, 16088151, 17823980, 20237898, 20659323, 22101269 and 3 more
- CD34 (CD34 molecule): CollecTRI, DoRothEA, ExTRI, GEREDB, NTNU.Curated, RegNetwork, TRED, TRRUST; PMID 7509358, 7523384, 8798443, 9766450
